hypothetical protein (PA1215)

Organism: Pseudomonas aeruginosa PAO1
Location: Cytoplasmic
General function: metabolic process
Specific function: catalytic activity

Gene Ontology
Function: catalytic activity
Process: metabolic process